NADH to cytochrome bo oxidase electron transfer I (MetaCyc pathway; reactions matched in BKMS-react)

- NADH:ubiquinone reductase (H+-translocating) (EC 7.1.1.2) [Homo sapiens NDUFS1, NDUFS2, NDUFS3, NDUFS7, NDUFS8, NDUFV1, NDUFV2, MT-ND1, MT-ND2, MT-ND3, MT-ND4L, MT-ND4; Mus musculus Ndufs1, Ndufs2, Ndufs3, Ndufs7, Ndufs8, Ndufv1, Ndufv2, Mtnd1, mt-Nd2, mt-Nd3, Mtnd4l, Mtnd4; Arabidopsis thaliana At1g79010, At1g16700, EMB1467, NAD7, NAD9, At5g11770, At5g08530, At4g02580, ND1, ND2, ND3, ND4L; Bacillus subtilis subsp. subtilis str. 168 ahpF]; NADH:ubiquinone reductase (Na+-transporting) (EC 7.2.1.1); NADPH dehydrogenase (quinone) (EC 1.6.5.10) [Homo sapiens CBR3, CBR4; Mus musculus Cbr3, Cbr4; Escherichia coli K-12 mdaB, nfsA]; NADH dehydrogenase (quinone) (EC 1.6.5.11); NAD(P)H dehydrogenase (quinone) (EC 1.6.5.2) [Homo sapiens NQO1; Mus musculus Nqo1; Escherichia coli K-12 chrR, kefF, kefG, nfsB, wrbA, qorB; Arabidopsis thaliana FQR1, At4g27270, At4g36750, At5g58800, NQR]; NADH:quinone reductase (non-electrogenic) (EC 1.6.5.9) [Saccharomyces cerevisiae S288C NDE1, NDE2, NDI1; Escherichia coli K-12 ndh; Arabidopsis thaliana NDA1, NDA2, NDB1, NDB2, NDB3, NDB4, NDC1]; NADH dehydrogenase (EC 1.6.99.3); dihydrolipoyl dehydrogenase (EC 1.8.1.4) [Homo sapiens DLD; Mus musculus Dld; Saccharomyces cerevisiae S288C LPD1; Escherichia coli K-12 lpdA; Arabidopsis thaliana LPD1, LPD2; Bacillus subtilis subsp. subtilis str. 168 pdhD, bfmBC, acoL]; alcohol dehydrogenase (EC 1.1.1.1) [Homo sapiens ADH1A, ADH1B, ADH1C, ADH6, ADH7, ADH5; Mus musculus Adh1, Adh7, Adh5; Saccharomyces cerevisiae S288C ADH1, ADH2, ADH3, ADH4, ADH5, SFA1; Escherichia coli K-12 yiaY, adhE, adhP, eutG, frmA; Arabidopsis thaliana ADH1, At1g22430, At1g22440, At1g32780, At1g64710, At4g22110, At5g24760, At5g42250, ADH2]: NADH + ubiquinone + 6 H+[side 1] = NAD+ + ubiquinol + 7 H+[side 2]
   note: natural substrates, multi-step reaction
   ids: KEGG R02163; MetaCyc NADH-DEHYDROG-A-RXN,RXN0-5330; SABIO-RK 11397,566; BRENDA BR36921,BS377313
- ubiquinol oxidase (non-electrogenic) (EC 1.10.3.11) [Arabidopsis thaliana AOX1A, AOX1B, AOX1C, AOX2, AOX3, AOX4];  (EC 1.11.1); peroxidase (EC 1.11.1.7) [Homo sapiens EPX, LPO; Mus musculus Epx, Lpo; Arabidopsis thaliana PER10, PER11, PER12, PER13, PER14, PER15, PER16, PER17, PER18, PER19, PER1, PER20]; ubiquinol oxidase (H+-transporting) (EC 7.1.1.3) [Escherichia coli K-12 appB, appC, cyoB]; menaquinol oxidase (H+-transporting) (EC 7.1.1.5); quinol oxidase (electrogenic, proton-motive force generating) (EC 7.1.1.7) [Escherichia coli K-12 cydA, cydB, cydX; Bacillus subtilis subsp. subtilis str. 168 cydA, cydB]: 2 ubiquinol + O2 + n H+[side 1] = 2 ubiquinone + 2 H2O + n H+[side 2]
   note: natural substrates
   ids: MetaCyc RXN-19778,RXN-21817,RXN-6883,RXN0-5266,RXN0-5268; BRENDA BR49581,BS424473,BS442059
Gene names in square brackets are Swiss-Prot proteins with that EC number.